Data on one enzyme class from the literature (BRENDA) (part 4 of 4)
Reaction: UDP-glucose + a sterol = UDP + a sterol 3-beta-D-glucoside

pH optimum:
- 7; Physarum polycephalum [Murakami-Murofushi 1989]
- 7.2; Physarum polycephalum [Wojciechowski 1977]
- 7.5; Digitalis purpurea [Yoshikawa 1979]
- 7.5 (assay at); Avena sativa [Kalinowska 1986b, Kalinowska 1987]
- 7.8 (assay at); Komagataella pastoris, Saccharomyces cerevisiae, Meyerozyma guilliermondii, Ogataea angusta, Kluyveromyces lactis, Debaryomyces hansenii [Malik 2013]
- 8; Pisum sativum, Withania somnifera [Staver 1978, Madina 2007]
- 8 (assay at); Solanum lycopersicum, Saccharomyces cerevisiae [Ramirez-Estrada 2017, Chen 2018]
- 8.3 (Tris-HCl 0.1 M); Asparagus setaceus [Paczkowski 1990]

pH range:
- 7-8.7; Asparagus setaceus [Paczkowski 1990]
- 7-9 (the enzyme has an optimum pH for activity around 8.0 with half maximal activities at 7.0 and above 9.0); Withania somnifera [Madina 2007]

Temperature optimum:
- 27-37 °C (assay at); Gossypium hirsutum [Li 2014]
- 28 °C (assay at); Pisum sativum [Staver 1978]
- 30 °C; Withania somnifera [Madina 2007]
- 30 °C (assay at); Sinapis alba, Avena sativa, Physarum polycephalum, Zea mays, Pseudohyphozyma bogoriensis, Digitalis purpurea, Asparagus setaceus, Pisum sativum, Arabidopsis thaliana, Komagataella pastoris, Saccharomyces cerevisiae, Meyerozyma guilliermondii, Ogataea angusta, Kluyveromyces lactis, Debaryomyces hansenii, Solanum lycopersicum [Kalinowska 1986a, Kalinowska 1986b, Kalinowska 1987, Wojciechowski 1977, Murakami-Murofushi 1989, Ullmann 1987, Esders 1972, Yoshikawa 1979, Wojciechowski 1979, Ury 1989, Paczkowski 1990, Fang 1976, Bouvier-Nave 1984, Quantin-Martenot 1983, Ullmann 1984, Warnecke 1994, Warnecke 1997, Malik 2013, Ramirez-Estrada 2017]
- 35 °C (assay at); Saccharomyces cerevisiae [Chen 2018]
- 37 °C (assay at); Gossypium hirsutum [Forsee 1974]

Temperature range:
- a decrease in the transcript level is observed within 15 min when the plants are shifted from 25 to 42°C; Withania somnifera [Sharma 2007]

pI:
- 3.8 (determined by chromatofocusing); Withania somnifera [Madina 2007]

pH stability:
- 7.2 (Tris-HCl 0.1 M); Sinapis alba, Physarum polycephalum [Kalinowska 1986a, Wojciechowski 1977, Murakami-Murofushi 1989]
- 7.3 (Tris-HCl 0.1 M, Triton X-100 0.3%); Sinapis alba [Wojciechowski 1979]
- 7.5 (Tris-HCl 0.1 M); Avena sativa [Kalinowska 1986b, Kalinowska 1987]
- 7.5 (Tris-HCl 0.1 M, EDTA 10 mM, 2-mercaptoethanol 1 mM, sodium-deoxycholate 0.1%); Digitalis purpurea [Yoshikawa 1979]
- 7.5 (Tris-HCl 100 mM, dithiothreitol 5 mM, pefabloc 200 uM); Candida albicans, Dictyostelium discoideum, Komagataella pastoris, Saccharomyces cerevisiae [Warnecke 1999]
- 7.7 (phosphate buffer 0.1 M); Pseudohyphozyma bogoriensis [Esders 1972]
- 8; Arabidopsis thaliana [Warnecke 1997]
- 8 (Tris-HCl 0.1 M, 2-mercaptoethanol 1 mM); Zea mays [Bouvier-Nave 1984, Ullmann 1984]
- 8 (Tris-HCl 0.1 M, 2-mercaptoethanol 5 mM); Zea mays [Quantin-Martenot 1983]
- 8 (Tris-HCl 100 mM, dithiothreitol 1 mM, Triton X-100 0.2%); Avena sativa [Warnecke 1997]
- 8 (Tris-HCl 25 mM); Pisum sativum [Fang 1976]
- 8 (Tris-HCl 50 mM); Pisum sativum [Staver 1978]
- 8 (Tris-HCl 50 mM, 1 mM 2-mercaptoethanol, Triton X-100 2.1%); Zea mays [Ury 1989]
- 8 (Tris-HCl 50 mM, 1 mM 2-mercaptoethanol, emulphogene BC720 0.36%); Zea mays [Ullmann 1987]
- 8.5 (Tris-HCl 50 mM, Triton X-100 0.25%); Gossypium hirsutum [Forsee 1974]
- 8.5 (Tris-HCl 60 mM, Triton X-100 0.2%, dithiothreitol 2.5 mM); Avena sativa [Warnecke 1994]

Storage:
- -20 C, Tris-HCl 0.1 M, pH 7.2, two weeks; Sinapis alba [Kalinowska 1986a]
- -20 C, Tris-HCl 0.1 M, pH 7.5, several weeks; Avena sativa [Kalinowska 1986b]
- 2C, Tris-HCl 50 mM, pH 8.5, two weeks 75% of activity; Gossypium hirsutum [Forsee 1974]

Organic solvents:
- Ethanol (increases activity between 7-15% but decreases activity above 20%); Pseudohyphozyma bogoriensis [Esders 1972]

Crystal structure:
- purified recombinant UGT51 alone and in complex with UDP-glucose, hanging drop vapor diffusion method, mixing of 20 mg/ml protein in 20 mM Tris-HCl, 500 mM NaCl, and 2 mM DTT, with reservoir solution containing 0.2 M ammonium acetate, 0.1 M HEPES, pH 7.5, 25% w/v PEG 3350 for the free enzyme, or containing 0.2 M MgCl2, 0.1 M Tris, pH 8.5, and 25% w/v PEG 3350 for the enzyme complex, receiving microcrystals, optimized crystallization protocol involves dispensing 0.0015 ml of 20 mg/ml protein and 0.001 ml of reservoir solution (containing 0.2 M MgCl2, 0.1 M Tris pH 8.5 and 25% w/v PEG 3350) and 500 nl of 0.001 diluted crystal seed stock solution, rod protein crystals appear after 3 days, 14°C, crystals are soaked in cryoprotectant solution with 5 mM UDP-glucose, X-ray diffraction structure determination and analysis at 2.77 A and 1.9 A resolutions, respectively, molecular replacement using the structure of GtfD (PDB ID 1rrv) as the search model, modeling; Saccharomyces cerevisiae [Chen 2018]

Cloning:
- expressed in Escherichia coli strain DH5alpha; Arabidopsis thaliana [Sharma 2007]
- expression in Escherichia coli; Arabidopsis thaliana, Avena sativa, Candida albicans, Dictyostelium discoideum, Komagataella pastoris, Saccharomyces cerevisiae [Warnecke 1997, Warnecke 1999]
- expression in Escherichia coli strain XJb; Saccharomyces cerevisiae [Chaturvedi 2012]
- gene AGT26, recombinant expression of N-terminally His6-tagged UGT51 residues 722-1198 from pET28a vector with a thrombin cleavage site in Escherichia coli srain BL21(DE3) CodonPlus; Saccharomyces cerevisiae [Chen 2018]
- gene At1g43620, cDNA library screening, DNA and amino acid sequence determination and analysis, recombinant expression of wild-type and mutant enzymes in Saccharomyces cerevisiae strain YLR189C microsomal fraction, quantitative real-time PCR enzyme expression analysis and gene expression pattern; Arabidopsis thaliana [Stucky 2015]
- gene At3g07020, cDNA library screening, DNA and amino acid sequence determination and analysis, recombinant expression of wild-type and mutant enzymes in Saccharomyces cerevisiae strain YLR189C microsomal fraction, quantitative real-time PCR enzyme expression analysis and gene expression pattern. UGT80A2 expressing cells displays a greater than 100fold increase in cholesteryl glucoside production compared with the negative control; Arabidopsis thaliana [Stucky 2015]
- gene At5g24750, cDNA library screening, DNA and amino acid sequence determination and analysis, recombinant expression of wild-type and mutant enzymes in Saccharomyces cerevisiae strain YLR189C microsomal fraction, quantitative real-time PCR enzyme expression analysis and gene expression patterns. UGT713B1 displays little or no activity; Arabidopsis thaliana [Stucky 2015]
- gene ATG26, DNA and amino acid sequence determination and analysis, recombinant expression of N-terminally His6-tagged enzyme in Escherichia coli strain BL21(DE3); Komagataella pastoris, Saccharomyces cerevisiae, Ogataea angusta, Kluyveromyces lactis, Debaryomyces hansenii [Malik 2013]
- gene GhSGT1, DNA and amino acid sequence determination and analysis, the expression level of gene GhSGT1 is almost 10fold higher than that of gene GhSGT2; Gossypium hirsutum [Li 2014]
- gene GhSGT2, DNA and amino acid sequence determination and analysis, the expression level of gene GhSGT1 is almost 10fold higher than that of gene GhSGT2; Gossypium hirsutum [Li 2014]
- gene PGUG_04770, DNA and amino acid sequence determination and analysis, recombinant expression of N-terminally His6-tagged enzyme in Escherichia coli strain BL21(DE3); Meyerozyma guilliermondii [Malik 2013]
- gene SGT1, DNA and amino acid sequence determination and analysis, comparison of Solanum lycopersicum SGT isozyme sequences and phylogenetic tree, recombinant expression of GST-tagged SlSGT protein in Escherichia coli strain BL21(DE3), and recombinant expression of YFP-tagged isozyme in Nicotiana benthamiana leaves via transfection through Agrobacterium tumefaciens strain C58C1; Solanum lycopersicum [Ramirez-Estrada 2017]
- gene SGT2, DNA and amino acid sequence determination and analysis, comparison of Solanum lycopersicum SGT isozyme sequences and phylogenetic tree, recombinant expression of GST-tagged SlSGT protein in Escherichia coli strain BL21(DE3), and recombinant expression of YFP-tagged isozyme in Nicotiana benthamiana leaves via transfection through Agrobacterium tumefaciens strain C58C1; Solanum lycopersicum [Ramirez-Estrada 2017]
- gene SGT3, DNA and amino acid sequence determination and analysis, comparison of Solanum lycopersicum SGT isozyme sequences and phylogenetic tree, recombinant expression of GST-tagged SlSGT protein in Escherichia coli strain BL21(DE3), and recombinant expression of YFP-tagged isozyme in Nicotiana benthamiana leaves via transfection through Agrobacterium tumefaciens strain C58C1; Solanum lycopersicum [Ramirez-Estrada 2017]
- gene SGT4, DNA and amino acid sequence determination and analysis, comparison of Solanum lycopersicum SGT isozyme sequences and phylogenetic tree, recombinant expression of GST-tagged SlSGT protein in Escherichia coli strain BL21(DE3), and recombinant expression of YFP-tagged isozyme in Nicotiana benthamiana leaves via transfection through Agrobacterium tumefaciens strain C58C1; Solanum lycopersicum [Ramirez-Estrada 2017]
- gene UGT80A2, quantitative reverse-transcription PCR expression analysis; Arabidopsis thaliana [Castillo 2019]
- gene UGT80B1, quantitative reverse-transcription PCR expression analysis; Arabidopsis thaliana [Castillo 2019]
- gene UGT80B1, recombinant expression of native promoter and 35 S driven GFP-tagged wild-type and mutant enzymes, the ugt80B1 mutant phenotype is complemented with pro35S:UGT80B1:GFP or with proUGT80B1:UGT80B1:GFP as observed by rescue of the transparent testa phenotype; Arabidopsis thaliana [Pook 2017]
- gene WsSGTL1, ectopic overexpression in Withania somnifera using Agrobacterium tumefaciens transfection method, quantitative real-time PCR enzyme expression analysis. Overexpression of WsSGTL1 gene which is responsible for increase in glycosylated withanolide and sterols, and confers better growth and tolerance to both biotic and abiotic stresses; Withania somnifera [Saema 2016]
- protein encoded by ugt51E1 is expressed in Escherichia coli; Leptosphaeria maculans [Idnurm 2003]
- the open reading frame of SGTL1 is expressed in Escherichia coli strain DH5alpha; Withania somnifera [Sharma 2007]

Purification:
- Cibacron Blue column, Sephadex G-25 column and Mono Q anion exchange column; Withania somnifera [Madina 2007]
- gel filtration and ion exchange column chromatography; Arabidopsis thaliana [Sharma 2007]
- partial; Solanum melongena [Potocka 2008]
- partial purification by DEAE-cellulose column DE-52; Zea mays [Ullmann 1993]
- partial purification by differential centrifugation; Avena sativa, Pisum sativum [Kalinowska 1986b, Kalinowska 1987, Fang 1976, Staver 1978]
- partial purification by differential centrifugation and DEAE-cellulose column; Zea mays, Gossypium hirsutum [Ullmann 1987, Ury 1989, Forsee 1974]
- partial purification by differential centrifugation and gel filtration on Sephadex G-100; Physarum polycephalum [Wojciechowski 1977, Murakami-Murofushi 1989]
- partial purification by differential centrifugation and precipitation with Me2CO; Sinapis alba [Kalinowska 1986a]
- partial purification by differential centrifugation and Sephadex G-100 column, DEAE-Sephadex A-50 and Sepharose6B; Digitalis purpurea [Yoshikawa 1979]
- partial purification by differential centrifugation and Sephadex G-150 column; Sinapis alba [Wojciechowski 1979]
- partially purified by gel filtration chromatography, resutlts in 3.73fold purification; Withania somnifera [Sharma 2007]
- purification about 12500fold by microsomes, extraction with diethyl ether, Q-Sepharose fast flow column, Hitrap blue column and SDS-PAGE; Avena sativa [Warnecke 1994]
- recombinant N-terminally His6-tagged enzyme from Escherichia coli strain BL21(DE3); Komagataella pastoris, Saccharomyces cerevisiae, Meyerozyma guilliermondii, Ogataea angusta, Kluyveromyces lactis, Debaryomyces hansenii [Malik 2013]
- recombinant N-terminally His6-tagged UGT51 residues 722-1198 Escherichia coli srain BL21(DE3) CodonPlus by nickel affinity chromatography, tag cleavage by thrombin, followed by a secons step of nickel affinity chromatography, gel filtration, and ultrafiltration; Saccharomyces cerevisiae [Chen 2018]

Application:
- synthesis; Physarum polycephalum [Wojciechowski 1979]
- synthesis (synthesis of poriferasterol monoglucoside may be involved in differentiation); Physarum polycephalum [Murakami-Murofushi 1989]
- synthesis (synthesis of steryl beta-D-monoglucosides possible function as glucose carriers through the membrane and intercellular transport of sterols); Physarum polycephalum [Wojciechowski 1977]
- synthesis (synthesis of steryl beta-D-monoglucosides that are constituents of the cell membrane of higher plants); Sinapis alba [Wojciechowski 1979]

Enzyme: EC 2.4.1.173: sterol 3beta-glucosyltransferase.
Names used:
- Atg26; Saccharomyces cerevisiae, Colletotrichum orbiculare [Cao 2007, Asakura 2009, Chen 2018]
- AtSGT (sterol glucosyltransferase in Arabidopsos thaliana); Arabidopsis thaliana [Sharma 2007]
- autophagy-related protein 26 (UniProt); Saccharomyces cerevisiae [Chen 2018]
- CG synthetase; Homo sapiens [Akiyama 2011]
- pUGT51; Saccharomyces cerevisiae [Chaturvedi 2012]
- ScAtg26 (multidomain protein which possesses pleckstrin homology, GRAM (glucosyltransferase, Rab-like GTPase activators, and myotubularins), and catalytic UDP-glucosyl transferase, domains); Saccharomyces cerevisiae [Cao 2007]
- SGT; Colletotrichum orbiculare [Asakura 2009]
- SGT (sterol glucosyltransferase); Withania somnifera [Sharma 2007]
- SGT1; Gossypium hirsutum, Solanum lycopersicum [Li 2014, Ramirez-Estrada 2017]
- SGT2; Gossypium hirsutum, Solanum lycopersicum [Li 2014, Ramirez-Estrada 2017]
- SGT3; Solanum lycopersicum [Ramirez-Estrada 2017]
- SGT4; Solanum lycopersicum [Ramirez-Estrada 2017]
- SGTL1; Withania somnifera [Sharma 2007, Singh 2016]
- SGTL1 (gene encoding a member of the sterol glucosyltransferase in Withania somnifera); Withania somnifera [Sharma 2007]
- SgtL2; Withania somnifera [Singh 2016]
- SgtL4; Withania somnifera [Singh 2016]
- SlSGT1; Solanum lycopersicum [Ramirez-Estrada 2017]
- SlSGT2; Solanum lycopersicum [Ramirez-Estrada 2017]
- SlSGT3; Solanum lycopersicum [Ramirez-Estrada 2017]
- SlSGT4; Solanum lycopersicum [Ramirez-Estrada 2017]
- Solyc04g051150.2.1 (locus name); Solanum lycopersicum [Ramirez-Estrada 2017]
- Solyc04g071540.2.1 (locus name); Solanum lycopersicum [Ramirez-Estrada 2017]
- Solyc06g007980.2.1 (locus name); Solanum lycopersicum [Ramirez-Estrada 2017]
- Solyc09g061860.2.1 (locus name); Solanum lycopersicum [Ramirez-Estrada 2017]
- sterol glucosyltransferase Ugt51/Paz4; Komagataella pastoris [Oku 2003]
- sterol glycosyltransferase; Saccharomyces cerevisiae, Withania somnifera [Chen 2018, Singh 2016]
- UDP-Glc:sterol glucosyltransferase 80B1; Arabidopsis thaliana [Pook 2017]
- UDP-glucose sterol glucosyltransferase; Gossypium hirsutum, Arabidopsis thaliana [Li 2014, Castillo 2019]
- UDP-glucose sterol glycosyltransferase; Solanum lycopersicum [Ramirez-Estrada 2017]
- UDP-glucose:sterol glucosyltransferase; Leptosphaeria maculans, Solanum melongena, Colletotrichum orbiculare, Arabidopsis thaliana, Saccharomyces cerevisiae, Solanum lycopersicum [Idnurm 2003, Potocka 2008, Asakura 2009, DeBolt 2009, Chaturvedi 2012, Ramirez-Estrada 2017]
- UDP-glycosyltransferase 51 (UniProt); Saccharomyces cerevisiae [Chen 2018]
- UDPG-SGTase; Saccharomyces cerevisiae, Komagataella pastoris, Meyerozyma guilliermondii, Ogataea angusta, Kluyveromyces lactis, Debaryomyces hansenii [Chaturvedi 2012, Malik 2013]
- Ugt51; Komagataella pastoris, Yarrowia lipolytica, Saccharomyces cerevisiae [Warnecke 1999, Stasyk 2003, Oku 2003, Chen 2018]
- Ugt51/Paz4; Komagataella pastoris [Oku 2003]
- ugt51E1; Leptosphaeria maculans [Idnurm 2003]
- UGT713B1; Arabidopsis thaliana [Stucky 2015]
- UGT80A2; Arabidopsis thaliana [Stucky 2015, Castillo 2019]
- UGT80A2 (isoform); Arabidopsis thaliana [DeBolt 2009]
- UGT80B1; Arabidopsis thaliana [Stucky 2015, Castillo 2019, Pook 2017]
- USGT80B1 (isoform); Arabidopsis thaliana [DeBolt 2009]

References:
[Kalinowska 1986a] Kalinowska, M.; Wojciechowski, Z.A. Modulation of activities of steryl glucoside hydrolase and UDPG:sterol glucosyltransferase from Sinapis alba by detergents and lipids (1986), Phytochemistry, 25, 45-49.
[Kalinowska 1986b] Kalinowska, M.; Wojciechowski, Z.A. Enzymatic synthesis of nuatigenin 3-beta-D-glucoside in oat (Avena sativa) leaves (1986), Phytochemistry, 25, 2525-2529.
[Kalinowska 1987] Kalinowska, M.; Wojciechowski, Z.A. Subcellular localization of UDPG:nuatigenin glucosyltransferase in oat leaves (1987), Phytochemistry, 26, 353-357.
[Wojciechowski 1977] Wojciechowski, J.; Zimowski, J.; Tyski, S. Enzymatic synthesis of steryl 3-beta-D-monoglucosides in the slime mold Physarum polycephalum (1977), Phytochemistry, 16, 911-914.
[Murakami-Murofushi 1989] Murakami-Murofushi, K.; Ohta, J. Expression of UDP-glucose: poriferasterol glucosyltransferase in the process of differentiation of a true slime mold, Physarum polycephalum (1989), Biochim. Biophys. Acta, 992, 412-415.
[Ullmann 1987] Ullmann, P.; Bouvier-Nave, P.; Benveniste, P. Regulation by phospholipids and kinetic studies of plant membrane-bound UDP-glucose sterol beta-D-glucosyl transferase (1987), Plant Physiol., 85, 51-55.
[Esders 1972] Esders, T.W.; Light, R.J. Occurrence of a uridine diphosphate glucose: sterol glucosyltransferase in Candida bogoriensis (1972), J. Biol. Chem., 247, 7494-7497.
[Yoshikawa 1979] Yoshikawa, T.; Furuya, T. Purification and properties of sterol:UDPG glucosyltransferase in cell culture of Digitalis purpurea (1979), Phytochemistry, 18, 239-241.
[Wojciechowski 1979] Wojciechowski, Z.A.; Zimowski, J.; Zimowski, J.G.; Lyznik, A. Specificity of sterol-glucosylating enzymes from Sinapis alba and Physarum polycephalum (1979), Biochim. Biophys. Acta, 570, 363-370.
[Ury 1989] Ury, A.; Benveniste, P.; Bouvier-Nave, P. Phospholipid dependence of plant UDP-glucose sterol beta-D-glucosyl transferase (1989), Plant Physiol., 91, 567-573.
[Paczkowski 1990] Paczkowski, C.; Zimowski, J.; Krawczyk, D.; Wojciechowski, Z.A. Steroid-specific glucosyltransferase in Asparagus plumosus shoots (1990), Phytochemistry, 29, 63-70.
[Fang 1976] Fang, T.Y.; Baisted, D.J. UDPG:sterol glucosyltransferase in etiolated pea seedlings (1976), Phytochemistry, 15, 273-278.
[Staver 1978] Staver, M.J.; Glick, K.; Baisted, D.J. Uridine diphosphate glucose-sterol glucosyltransferase and nucleoside diphosphatase activities in etiolated pea seedlings (1978), Biochem. J., 169, 297-303.
[Forsee 1974] Forsee, W.T.; Laine, R.A.; Elbein, A.D. Solubilization of a particulate UDP-Glucose:sterol beta-glucosyltransferase in developing cotton fibers and seeds and characterization of steryl 6-acyl-D-glucosides (1974), Arch. Biochem. Biophys., 161, 248-259.
[Bouvier-Nave 1984] Bouvier-Nave, P.; Ullmann, P.; Rimmele, D.; Benveniste, P. Phospholipid-dependence of plant UDP-glucose-sterol-beta-D-glucosyltransferase. I. Detergent-mediated delipidatio by selective solubilization (1984), Plant Sci. Lett., 36, 19-27.
[Quantin-Martenot 1983] Quantin-Martenot, E.; Benveniste, P.; Hartmann, M.A.; Bouvier-Nave, P. Activation of etiolated maize coleoptiles plasma membrane-bound uridine-diphosphate-glucose-sterol-beta-D-glucosyltransferase by triton X-100, hydroxyl ions and phospholipase A2 (1983), Plant Sci. Lett., 29, 305-314.
[Ullmann 1984] Ullmann, P.; Rimmele, D.; Benveniste, P.; Bouvier-Nave, P. Phospholipid-dependence of plant UDP-glucose-sterol-beta-D-glucosyltransferase. II. Acetone-mediated delipidation and kinetic studies (1984), Plant Sci. Lett., 36, 29-36.
[Ullmann 1993] Ullmann, P.; Ury, A.; Rimmele, D.; Benveniste, P.; Bouvier-Nave, P. UDP-glucose sterol beta-D-glucosyltransferase, a plasma membrane-bound enzyme of plants: Enzymic properties and lipid dependence (1993), Biochimie, 75, 713-723.
[Warnecke 1994] Warnecke, D.C.; Heinz, E. Purification of a membrane-bound UDP-glucose:sterol beta-D-glucosyltransferase based on its solubility in diethyl ether (1994), Plant Physiol., 105, 1067-1073.
[Warnecke 1997] Warnecke, D.C.; Baltrusch, M.; Buck, F.; Wolter, F.P.; Heinz, E. UDP-glucose:sterol glucosyltransferase: cloning and functional expression in Escherichia coli (1997), Plant Mol. Biol., 35, 597-603.
[Warnecke 1999] Warnecke, D.; Erdmann, R.; Fahl, A.; Hube, B.; Muller, F.; Zank, T.; Zahringer, U.; Heinz, E. Cloning and functional expression of UGT genes encoding sterol glucosyltransferases from Saccharomyces cerevisiae, Candida albicans, Pichia pastoris, and Dictyostelium discoideum (1999), J. Biol. Chem., 274, 13048-13059.
[Stasyk 2003] Stasyk, O.V.; Nazarko, T.Y.; Stasyk, O.G.; Krasovska, O.S.; Warnecke, D.; Nicaud, J.M.; Cregg, J.M.; Sibirny, A.A. Sterol glucosyltransferases have different functional roles in Pichia pastoris and Yarrowia lipolytica (2003), Cell Biol. Int., 27, 947-952.
[Oku 2003] Oku, M.; Warnecke, D.; Noda, T.; Muller, F.; Heinz, E.; Mukaiyama, H.; Kato, N.; Sakai, Y. Peroxisome degradation requires catalytically active sterol glucosyltransferase with a GRAM domain (2003), EMBO J., 22, 3231-3241.
[Idnurm 2003] Idnurm, A.; Warnecke, D.C.; Heinz, E.; Howlett, B.J. Characterisation of neutral trehalase and UDP-glucose:sterol glucosyltransferase genes from the plant pathogenic fungus Leptosphaeria maculans (2003), Physiol. Mol. Plant Pathol., 62, 305-313.
[Sharma 2007] Sharma, L.K.; Madina, B.R.; Chaturvedi, P.; Sangwan, R.S.; Tuli, R. Molecular cloning and characterization of one member of 3beta-hydroxy sterol glucosyltransferase gene family in Withania somnifera (2007), Arch. Biochem. Biophys., 460, 48-55.
[Madina 2007] Madina, B.R.; Sharma, L.K.; Chaturvedi, P.; Sangwan, R.S.; Tuli, R. Purification and physico-kinetic characterization of 3beta-hydroxy specific sterol glucosyltransferase from Withania somnifera (L) and its stress response (2007), Biochim. Biophys. Acta, 1774, 392-402.
[Potocka 2008] Potocka, A.; Zimowski, J. Metabolism of conjugated sterols in eggplant. Part 1. UDP-glucose:sterol glucosyltransferase (2008), Acta Biochim. Pol., 55, 127-134.
[Cao 2007] Cao, Y.; Klionsky, D.J. Atg26 is not involved in autophagy-related pathways in Saccharomyces cerevisiae (2007), Autophagy, 3, 17-20.
[Asakura 2009] Asakura, M.; Ninomiya, S.; Sugimoto, M.; Oku, M.; Yamashita, S.; Okuno, T.; Sakai, Y.; Takano, Y. Atg26-mediated pexophagy is required for host invasion by the plant pathogenic fungus colletotrichum orbiculare (2009), Plant Cell, 21, 1291-1304.
[DeBolt 2009] DeBolt, S.; Scheible, W.R.; Schrick, K.; Auer, M.; Beisson, F.; Bischoff, V.; Bouvier-Nave, P.; Carroll, A.; Hematy, K.; Li, Y.; Milne, J.; Nair, M.; Schaller, H.; Zemla, M.; Somerville, C. Mutations in UDP-glucose:sterol glucosyltransferase in Arabidopsis cause transparent testa phenotype and suberization defect in seeds (2009), Plant Physiol., 151, 78-87.
[Akiyama 2011] Akiyama, H.; Hamada, T.; Nagatsuka, Y.; Kobayashi, S.; Hirabayashi, Y.; Murakami-Murofushi, K. A possible mechanism of cholesteryl glucoside formation involved in heat shock response in the animal cell membrane (2011), Cytologia, 76, 19-25.
[Chaturvedi 2012] Chaturvedi, P.; Mishra, M.; Akhtar, N.; Gupta, P.; Mishra, P.; Tuli, R. Sterol glycosyltransferases-identification of members of gene family and their role in stress in Withania somnifera (2012), Mol. Biol. Rep., 39, 9755-9764.
[Stucky 2015] Stucky, D.F.; Arpin, J.C.; Schrick, K. Functional diversification of two UGT80 enzymes required for steryl glucoside synthesis in Arabidopsis (2015), J. Exp. Bot., 66, 189-201.
[Malik 2013] Malik, V.; Zhang, M.; Dover, L.G.; Northen, J.S.; Flinn, A.; Perry, J.J.; Black, G.W. Sterol 3beta-glucosyltransferase biocatalysts with a range of selectivities, including selectivity for testosterone (2013), Mol. Biosyst., 9, 2816-2822.
[Saema 2016] Saema, S.; Rahman, L.U.; Singh, R.; Niranjan, A.; Ahmad, I.Z.; Misra, P. Ectopic overexpression of WsSGTL1, a sterol glucosyltransferase gene in Withania somnifera, promotes growth, enhances glycowithanolide and provides tolerance to abiotic and biotic stresses (2016), Plant Cell Rep., 35, 195-211.
[Li 2014] Li, X.; Xia, T.; Huang, J.; Guo, K.; Liu, X.; Chen, T.; Xu, W.; Wang, X.; Feng, S.; Peng, L. Distinct biochemical activities and heat shock responses of two UDP-glucose sterol glucosyltransferases in cotton (2014), Plant Sci., 219-220, 1-8.
[Castillo 2019] Castillo, N.; Pastor, V.; Chavez, A.; Arro, M.; Boronat, A.; Flors, V.; Ferrer, A.; Altabella, T. Inactivation of UDP-glucose sterol glucosyltransferases enhances Arabidopsis resistance to Botrytis cinerea (2019), Front. Plant Sci., 10, 1162 .
[Ramirez-Estrada 2017] Ramirez-Estrada, K.; Castillo, N.; Lara, J.A.; Arro, M.; Boronat, A.; Ferrer, A.; Altabella, T. Tomato UDP-glucose sterol glycosyltransferases a family of developmental and stress regulated genes that encode cytosolic and membrane-associated forms of the enzyme (2017), Front. Plant Sci., 8, 984 .
[Chen 2018] Chen, L.; Zhang, Y.; Feng, Y. Structural dissection of sterol glycosyltransferase UGT51 from Saccharomyces cerevisiae for substrate specificity (2018), J. Struct. Biol., 204, 371-379 .
[Singh 2016] Singh, G.; Tiwari, M.; Singh, S.P.; Singh, S.; Trivedi, P.K.; Misra, P. Silencing of sterol glycosyltransferases modulates the withanolide biosynthesis and leads to compromised basal immunity of Withania somnifera (2016), Sci. Rep., 6, 25562 .
[Pook 2017] Pook, V.G.; Nair, M.; Ryu, K.; Arpin, J.C.; Schiefelbein, J.; Schrick, K.; DeBolt, S. Positioning of the SCRAMBLED receptor requires UDP-Glc sterol glucosyltransferase 80B1 in Arabidopsis roots (2017), Sci. Rep., 7, 5714 .